Caption: Metabolic parallels between methionine chain elongation in aliphatic GLS (left) and the late steps of leucine biosynthesis (right). The dotted line indicates the repeated cycles to generate up to six methylene resdues. The genes specified in the methionine chain-elongation pathway are highlighted in red. In comparison, the genes functional in leucine biosynthetic pathway are highlighted in blue. The representative studies referring to the characterization of those genes are shown.
Paper: Distinct patterns of the histone marks associated with recruitment of the methionine chain-elongation pathway from leucine biosynthesis. Ming Xue, et al. J Exp Bot. 2015 Feb;66(3):805-812. PMC4321544, F1
Pathway figure: Metabolic parallels between methionine chain elongation in aliphatic GLS (left) and the late steps of leucine biosynthesis (right)
